3-ketodihydrosphingosine reductase (gene KDSR, UniProt Q06136, HMDBP03056, locus 18q21.3); also called 3-dehydrosphinganine reductase, FVT-1, Follicular variant translocation protein 1, KDS reductase

Organism: Homo sapiens
Type: enzyme
EC: 1.1.1.102
Location: Endoplasmic reticulum membrane; Multi-pass membrane protein
General function: Involved in oxidoreductase activity
Specific function: Catalyzes the reduction of 3-ketodihydrosphingosine (KDS) to dihydrosphingosine (DHS).
Domains: adh_short (PF00106)

Reactions
reaction R02978 (experimental data)

Pathways
Fabry disease (SMP00525); Gaucher Disease (SMP00349); Globoid Cell Leukodystrophy (SMP00348); Krabbe disease (SMP00526); Metachromatic Leukodystrophy (MLD) (SMP00347); sphingolipid metabolism; Starch and sucrose metabolism (map00500)

Associated metabolites
3-Dehydrosphinganine; Sphinganine; NADP; NADPH; Hydrogen Ion

Gene Ontology
Biological process: phospholipid metabolic process; sphingolipid biosynthetic process; 3-keto-sphinganine metabolic process
Cellular component: extracellular space; endoplasmic reticulum membrane; integral to membrane
Function: catalytic activity; oxidoreductase activity; binding
Molecular function: nucleotide binding; 3-dehydrosphinganine reductase activity
Process: metabolic process; oxidation reduction

References
PMID 14702039, PMID 15489334, PMID 8417785, PMID 15328338